MNXR181620: alcohol dehydrogenase [NAD(P)+]

Reaction: H(+) + isopimara-7,15-dienal + NADPH = NADP(+) + isopimara-7,15-dienol
Mass and charge balanced.
Compounds:
- H(+) (MNXM1; mnx:PROTON), H, charge 1, SMILES [H+]
- isopimara-7,15-dienal (MNXM734844; chebi:52485), C20H30O, charge 0, SMILES C=C[C@@]1(C)CC[C@H]2C(=CC[C@@H]3[C@]2(C)CCC[C@@]3(C)C=O)C1
- NADPH (MNXM738702; chebi:57783), C21H26N7O17P3, charge -4, SMILES NC(=O)C1=CN([C@@H]2O[C@H](COP(=O)([O-])OP(=O)([O-])OC[C@H]3O[C@@H](N4C=NC5=C4N=CN=C5N)[C@H](OP(=O)([O-])[O-])[C@@H]3O)[C@@H](O)[C@H]2O)C=CC1
- NADP(+) (MNXM5; chebi:58349), C21H25N7O17P3, charge -3, SMILES NC(=O)C1=CC=C[N+]([C@@H]2O[C@H](COP(=O)([O-])OP(=O)([O-])OC[C@H]3O[C@@H](N4C=NC5=C4N=CN=C5N)[C@H](OP(=O)([O-])[O-])[C@@H]3O)[C@@H](O)[C@H]2O)=C1
- isopimara-7,15-dienol (MNXM738434; chebi:52484), C20H32O, charge 0, SMILES C=C[C@@]1(C)CC[C@H]2C(=CC[C@H]3[C@](C)(CO)CCC[C@]23C)C1
EC numbers: 1.1.1.71 (alcohol dehydrogenase [NAD(P)(+)])

The same reaction in each source database:
- ModelSEED rxn36294 (alcohol dehydrogenase [NAD(P)+]; ALCOHOL-DEHYDROGENASE-NADP+-RXN.c.metaexp.CPD-8726_CPD-8728_NADP_NADPH; alcohol dehydrogenase [NAD(P)]; alcohol:NAD(P)+ oxidoreductase; aldehyde reductase (NADPH/NADH); retinal reductase): NADP + Isopimaradienol = NADPH + H+ + Isopimaradienal
